LSR (lipolysis stimulated lipoprotein receptor)
Signalling relations curated in SPIKE. Organism: Homo sapiens.

- Interacts with: YWHAG (Y2H) [PMID 15324660, 17145710]; YWHAB (Y2H) [PMID 15324660, 17145710]